MNXR160718: Phosphatidyl inositol3-phosphate5-kinase(C16:0,C18:1)

Reaction: Phosphatidylinositol 3,4-bisphosphate(plasmodium,C16:0,C18:1) (MNXM1093626) + ADP (MNXM40333) = 1-Phosphatidyl-1D-myo-inositol3-phosphate(plasmodium,C16:0,C18:1) (MNXM1093644) + ATP (MNXM3)
Not balanced or not checked.
EC numbers: 2.7.1.68 (1-phosphatidylinositol-4-phosphate 5-kinase)

The same reaction in each source database:
- BiGG PI3P4K_16_0_18_1_EC_2_7_1_68 (Phosphatidyl inositol3-phosphate5-kinase(C16:0,C18:1)): ADP C10H12N5O10P2 + H+ + Phosphatidylinositol 3,4-bisphosphate(plasmodium,C16:0,C18:1) = ATP C10H12N5O13P3 + 1-Phosphatidyl-1D-myo-inositol3-phosphate(plasmodium,C16:0,C18:1)
